Pathway figure: Interplay of Endothelial P2Y Receptors in Cardiovascular Health: From Vascular Physiology to Pathology
Paper: The Interplay of Endothelial P2Y Receptors in Cardiovascular Health: From Vascular Physiology to Pathology. Cendrine Cabou, et al. Int J Mol Sci. 2022 Jun;23(11):5883. PMC9180512, F1

Caption: P2Y-R and vascular tone. P2Y2-R (left). Endothelial Piezo1 mediates flow-induced ATP release through pannexin channels. Extracellular ATP then activates a signaling pathway that involves the P2Y2-R/PLCβ/PI3K/AKT signaling cascade, leading to phosphorylation/activation of endothelial nitric oxide synthase (eNOS). P2Y1-R (right). Shear stress increases autophagy, which sequentially promotes GLUT-1 expression, cellular glucose uptake, ATP production via the glycolytic pathway, and ATP release into the extracellular medium. Extracellular ATP can be hydrolyzed to ADP by ecto-F1-ATPase anchored to the plasma membrane of endothelial cells. This hydrolytic activity of ecto-F1-ATPase is stimulated by apoA-I, which is the main HDL apolipoprotein, and the newly generated extracellular ADP sequentially activates P2Y1-R, PKCδ or PI3Kβ/Akt, and eNOS. Both P2Y1-R- and P2Y2-R–mediated eNOS activation lead to the production of nitric oxide (NO), which diffuses extracellularly to promote blood vessel dilatation and a decrease in blood pressure.
